MNXR170076: reaction in the MetaNetX namespace

Reaction: L-glutamate (MNXM741173) + (13R)-S-cysteinylglycyl-(14S)-hydroxy-(4Z,7Z,9E,11E,16Z,19Z)-docosahexaenoate (MNXM745242) = (13R)-S-glutathionyl-(14S)-hydroxy-(4Z,7Z,9E,11E,16Z,19Z)-docosahexaenoate (MNXM745241) + H2O (WATER)
Mass and charge balanced.
Compounds:
- L-glutamate (MNXM741173; chebi:29985), C5H8NO4, charge -1, SMILES [NH3+][C@@H](CCC(=O)[O-])C(=O)[O-]
- (13R)-S-cysteinylglycyl-(14S)-hydroxy-(4Z,7Z,9E,11E,16Z,19Z)-docosahexaenoate (MNXM745242; chebi:137408), C27H39N2O6S, charge -1, SMILES CC/C=C\C/C=C\C[C@H](O)[C@@H](/C=C/C=C/C=C\C/C=C\CCC(=O)[O-])SC[C@H]([NH3+])C(=O)NCC(=O)[O-]
- (13R)-S-glutathionyl-(14S)-hydroxy-(4Z,7Z,9E,11E,16Z,19Z)-docosahexaenoate (MNXM745241; chebi:137407), C32H45N3O9S, charge -2, SMILES CC/C=C\C/C=C\C[C@H](O)[C@@H](/C=C/C=C/C=C\C/C=C\CCC(=O)[O-])SC[C@H](NC(=O)CC[C@H]([NH3+])C(=O)[O-])C(=O)NCC(=O)[O-]
- H2O (WATER; mnx:WATER), H2O, charge 0, SMILES [H]O[H]

The same reaction in each source database:
- Rhea 53512: (13R)-S-glutathionyl-(14S)-hydroxy-(4Z,7Z,9E,11E,16Z,19Z)-docosahexaenoate + H2O = (13R)-S-cysteinylglycyl-(14S)-hydroxy-(4Z,7Z,9E,11E,16Z,19Z)-docosahexaenoate + L-glutamate
